Pathway figure: Protein Arginine Methyltransferase 5 Functions via Interacting Proteins
Paper: Protein Arginine Methyltransferase 5 Functions via Interacting Proteins. Zhenzhen Liang, et al. Front Cell Dev Biol. 2021;9:725301. PMC8432624, F2
Text mining of the figure suggests these Homo sapiens genes: COPRS, MTDH, CTNNB1, BTG2, NDUFA13
Text mining of the figure suggests these Mus musculus genes: Coprs, Mtdh, Ctnnb1, Btg2

Caption: The model for PRMT5 roles in regulation of hepatitis and hepatocellular carcinoma. ORF59 binds to the N-terminal domain of PRMT5, competitively destroying the binding of PRMT5 and COPR5, leading to the decrease of H4R3 SDMA levels and the increase of viral gene transcription; PRMT5 blocks polymerase by binding to the reverse transcriptase ribonuclease H region of the polymerase, interfering with the capsizing of genomic RNA; HBV core protein (HBc) interacts with PRMT5 and MEP50 through its C-terminal arginine-rich domain, and arginine methylation could regulate the nuclear to cytoplasmic shuttle of HBC protein. Down-regulation of PRMT5 and MEP50 decreased the level of HBC protein in nucleus. When MTDH is overexpressed in HCC cells, PRMT5 transfers from the nucleus to the cytoplasm, and then β-catenin transfers from the cytoplasm to the nucleus, and the WNT-β-catenin signaling pathway is upregulated. MTDH-PRMT5 complex could promote the metastasis of HCC by regulating WNT-β-catenin signaling pathway. PRMT5 leads to the down regulation of tumor suppressor BTG2 expression through ERK pathway, and consequently accelerated HCC proliferation. PRMT5 antagonizes the expression of HNF4α and resulted in poor prognosis.
